epoxysqualene biosynthesis

Organism: Saccharomyces cerevisiae S288C
Source: YeastPathways SGD 22.5

Steps:
1. 2 (2E,6E)-farnesyl diphosphate => presqualene diphosphate + diphosphate (EC 2.5.1.103; RXN-12263)
   enzyme: farnesyl-diphosphate:farnesyl-diphosphate farnesyltransferase, encoded by ERG9 (YHR190W); Km (2E,6E)-farnesyl diphosphate 2.5 µM; evidence: experimental, PMID 3805037, 8239656, 3277535
2. presqualene diphosphate + NAD(P)H + H+ => squalene + NAD(P)+ + diphosphate (EC 2.5.1.21; RXN66-281)
   enzyme: presqualene diphosphate:farnesyl-diphosphate farnesyltransferase, encoded by ERG9 (YHR190W); Km NAD(P)H 4 µM; evidence: experimental, PMID 3805037, 8239656
3. 2-oxoadipate [out] => 2-oxoadipate [in] (RXN3O-9816; location: cytosol to mitochondrial lumen)
   enzyme: mitochondrial 2-oxoadipate carrier protein, encoded by ODC2 (YOR222W), ODC1 (YPL134C)

Genes (4): ERG9, ODC2, ODC1, ERG1

Identifier: PWY-5670-1
Pathway class: Fatty Acid and Lipid Biosynthesis; Triterpenoid Biosynthesis
Part of: superpathway of ergosterol biosynthesis I
Linked pathways: (3S)-2,3-epoxy-2,3-dihydrosqualene -> lanosterol biosynthesis; (2E,6E)-farnesyl diphosphate -> trans, trans-farnesyl diphosphate biosynthesis
